Biosynthetic pathways of acarbose in Actinoplanes sp
Reconstruction and in silico analysis of an Actinoplanes sp. SE50/110 genome-scale metabolic model for acarbose production. Yali Wang, et al. Front Microbiol. 2015;6:632. PMC4479805, F5

Biosynthetic pathways of acarbose in Actinoplanes sp. SE50/110. The genes malEFG in the pathway were ACPL_6402, ACPL_3200, ACPL_4618, ACPL_5585, ACPL_6401, ACPL_6726, ACPL_3782, ACPL_5386, and ACPL_6400.
